Organism: Homo sapiens

Complexes listed under this subunit:
1. ribonuclease MRP complex: POP4, [this subunit], POP5, POP1 [Compleat; PMID 9620854]
2. nucleolar ribonuclease P complex: POP4, [this subunit], POP5, POP1, RPP21 [Compleat; PMID 9620854]
3. nucleolar ribonuclease P complex: POP7, RPP40, POP4, RPP38, [this subunit], POP5, POP1 [Compleat; PMID 8918471, 9630247]
4. Ribonuclease MRP complex: POP7, RPP40, POP4, RPP38, [this subunit], POP5, POP1, RPP25 [ComplexPortal; PMID 16723659, 14755292, 34415304, 33571640, 15096576; PDB:6lt7]
5. Rnase/Mrp complex: POP7, RPP40, RPP14, POP4, RPP38, [this subunit] x2, POP5, POP1, RPP25, RPP21 [CORUM, Compleat, ComplexPortal, PDB; PMID 34638646, 16723659, 14755292, 34415304, 30454648, 15096576; PDB:6CWX, PDB:6AHR, PDB:6ahr, PDB:6ahu]

Subunit: RPP30